Caption: (A) Linear cascading relationships among regulators involved in HOG signaling pathway in response to osmotic stress were correctly inferred. (B) The predicted relationships between the SIR complex and the STE/FUS3/KSS MAPK signal transduction pathway are consistent with their roles in mating process. Purple nodes: components of the SIR complex; Cyan nodes: single or double mutants of protein kinases. The parameter in the DM_BN algorithm for generating these predictions was set to . See section “Novel regulator-regulator interactions predicted by DM_BN” for more details.
Paper: Functional Dissection of Regulatory Models Using Gene Expression Data of Deletion Mutants. Jin'e Li, et al. PLoS Genet. 2013 Sep;9(9):e1003757. PMC3764135, F4
Pathway figure: Functional Dissection of Regulatory Models Using Gene Expression Data of Deletion Mutants
